Type: protein
Organism: Homo sapiens

Curated causal relations that act on it:
1. ZNF140 (Zinc finger protein 140) represses the expression of [this protein] by transcriptional regulation.
  Evidence (PMID 11470777; JEG-3 cell): Thus, these results indicate that these cloned ZNF140 and ZNF91 proteins function as repressors for the human Fc gamma RIIB transcription.
2. ZNF91 (Zinc finger protein 91) represses the expression of [this protein] by transcriptional regulation.
  Evidence (PMID 11470777; Homo sapiens, JEG-3 cell): Thus, these results indicate that these cloned ZNF140 and ZNF91 proteins function as repressors for the human Fc gamma RIIB transcription.

Regulated entity: FCGR3B
Identifier: O75015
Protein name: Low affinity immunoglobulin gamma Fc region receptor III-B